Reaction: UNKNOWN = 7-deoxyloganin
Not balanced or not checked.
Compounds:
- UNKNOWN (MNXM1104964; seedM:cpd28297)
- 7-deoxyloganin (MNXM6965; chebi:18370), C17H26O9, charge 0, SMILES COC(=O)C1=CO[C@@H](O[C@@H]2O[C@H](CO)[C@@H](O)[C@H](O)[C@H]2O)[C@H]2[C@@H]1CC[C@@H]2C

The same reaction in each source database:
- ModelSEED: UNKNOWN = Deoxyloganin

Names: RXN-8199.c

Source identifiers: ModelSEED rxn28396
MetaNetX MNXR178274
